Pentose phosphate pathway

Organism: Homo sapiens
Source: Reactome R-HSA-71336; GO: pentose-phosphate shunt (GO:0006098)

The pentose phosphate pathway is responsible for the generation of a substantial fraction of the cytoplasmic NADPH required for biosynthetic reactions, and for the generation of ribose 5-phosphate for nucleotide synthesis. Although the pentose phosphate pathway and glycolysis are distinct, they involve three common intermediates, glucose 6-phosphate, glyceraldehyde 3-phosphate, and fructose 6-phosphate, so the two pathways are interconnected. The pentose phosphate pathway consists of eight reactions:1. Conversion glucose 6-phosphate to D-glucono-1,5-lactone 6-phosphate, with the formation of NADPH; 2. Conversion of D-glucono-1,5-lactone 6-phosphate to 6-phospho-D-gluconate; 3. Conversion of 6-phospho-D-gluconate to ribulose 5-phosphate, with the formation of NADPH; 4. Conversion of ribulose 5-phosphate to xylulose 5-phosphate; 5. Conversion of ribulose 5-phosphate to ribose 5-phosphate; 6. Rearrangement of ribose 5-phosphate and xylulose 5-phosphate to form sedoheptulose 7-phosphate and glyceraldehyde 3-phosphate; 7. Rearrangement of sedoheptulose 7-phosphate and glyceraldehyde 3-phosphate to form erythrose 4-phosphate and fructose 6-phosphate; and 8. Rearrangement of xylulose 5-phosphate and erythrose 4-phosphate to form glyceraldehyde 3-phosphate and fructose-6-phosphate.
The oxidative branch of the pentose phosphate pathway, reactions 1-3, generates NADPH and pentose 5-phosphate. The non-oxidative branch of the pathway, reactions 4-8, converts pentose 5-phosphate to other sugars.
The overall pathway can operate to generate only NADPH (glucose 6-phosphate is converted to pentose 5-phosphates, which are directed to the synthesis of fructose 6-phosphate and glyceraldehyde 3-phosphate, which in turn are converted back to glucose 6-phosphate). The reactions of the non-oxidative branch can operate to generate net amounts of ribose 5-phosphate with no production of NADPH. Net flux through this network of reactions appears to depend on the metabolic state of the cell and the nature of the biosynthetic reactions underway (Casazza and Veech 1987).
G6PD, the enzyme that catalyzes the first reaction of the pathway, is more extensively mutated in human populations than any other enzyme, pehaps because these mutant alleles confer malaria resistance (Luzzatto and Afolayan 1968). Mutations affecting other parts of the pathway are rare, though several have been described and studies of their effects have contributed to our understanding of the normal flux of metabolites through this network of reactions (Wamelink et al. 2008).
PMID: 3790084, 5666113, 18987987

Part of: Carbohydrate metabolism
Child pathways:
- PRPP biosynthesis

Steps, following the curated links (steps without a link are placed after those that make their inputs):

Step 1. G6PD multimers dehydrogenate G6P
Inputs: G6P + NADP+
Outputs: NADPH + 6-Phospho-D-glucono-1,5-lactone + H+
Location: cytosol
Catalyst: G6PD dimer and tetramer, glucose-6-phosphate dehydrogenase activity (EC 1.1.1.49)
Cytosolic glucose-6-phosphate dehydrogenase (G6PD) catalyzes the reaction of glucose 6-phosphate and NADP+ to form D-glucono-1,5-lactone 6-phosphate and NADPH + H+. This constitutes the first committed step of the pentose phosphate pathway and it is critical to the maintenance of NAPDH pool and redox homeostasis. For this reason, anti-cancer therapies are making this step as a prominent target in cancer therapy (Zhang et al. 2014). The reaction is inhibited by high ADP/AMP concentration, and by high NAPDH concentration. Biochemical studies indicate that both G6PD dimers and tetramers are catalytically active and present under physiological conditions in vivo (Au et al. 2000). Mutations that reduce the catalytic efficiency of G6PD are remarkably common in human populations; these appear to have a protective effect against malaria (e.g., Luzzatto and Afolayan 1968).
Where:
  G6P = alpha-D-glucose 6-phosphate(2-)
  6-Phospho-D-glucono-1,5-lactone = 6-O-phosphonato-D-glucono-1,5-lactone(2-)
  G6PD dimer and tetramer = any of G6PD dimer, G6PD tetramer
  G6PD dimer = complex of 2 G6PD, 2 NADP+
  G6PD tetramer = complex of 4 G6PD, 4 NADP+
PMID: 10745013, 5666113, 24066844
Follows, from another pathway: GPI dimer isomerizes Fru(6)P to G6P (in Gluconeogenesis); HK1,2,3,GCK,HKDC1 phosphorylate Glc to form G6P (in Glycolysis)
Next: step 2
Leads on, in another pathway, to: glutathione disulfide + NADPH + H(+) => 2 glutathione + NADP(+) (in Interconversion of nucleotide di- and triphosphates)

Step 2. PGLS hydrolyzes D-glucono-1,5-lactone 6-phosphate
Inputs: 6-Phospho-D-glucono-1,5-lactone + H2O
Outputs: PDG + H+
Location: cytosol
Catalyst: PGLS, 6-phosphogluconolactonase activity (EC 3.1.1.31)
Cytosolic 6-phosphogluconolactonase (PGLS) catalyzes the hydrolysis of D-glucono-1,5-lactone 6-phosphate to form 6-phospho-D-gluconate (Beutler and Kuhl 1985; Collard et al. 1999).
Where:
  PDG = 6-phosphonatooxy-D-gluconate
PMID: 3932573, 10518023
Next: step 3

Step 3. PGD decarboxylates 6-phospho-D-gluconate
Inputs: PDG + NADP+
Outputs: NADPH + RU5P + CO2
Location: cytosol
Catalyst: PGD dimer, phosphogluconate dehydrogenase (decarboxylating) activity (EC 1.1.1.44)
Cytosolic phosphogluconate dehydrogenase (PGD) catalyzes the reaction of 6-phospho-D-gluconate and NADP+ to form D-ribulose 5-phosphate, CO2, and NADPH + H+ (Beutler and Kuhl 1985; Rippa et al. 1998). The PGD enzyme is dimeric (Dallocchio et al. 1985).
Where:
  RU5P = D-ribulose 5-phosphate(2-)
  PGD dimer = complex of 2 PGD
PMID: 3994686, 3932573, 9920387
Next: step 5, step 4
Leads on, in another pathway, to: glutathione disulfide + NADPH + H(+) => 2 glutathione + NADP(+) (in Interconversion of nucleotide di- and triphosphates)

Step 4. D-ribulose 5-phosphate <=> ribose 5-phosphate
Inputs: RU5P
Outputs: R5P
Location: cytosol
Catalyst: RPIA, ribose-5-phosphate isomerase activity (EC 5.3.1.6)
The reversible interconversion of ribulose 5-phosphate and ribose 5-phosphate is catalyzed by cytosolic ribose 5-phosphate isomerase (Huck et al. 2004).
Where:
  R5P = D-ribofuranose 5-phosphate(2-)
PMID: 14988808
Next: step 7, PRPP biosynthesis
Leads on, in another pathway, to: PRPS dimers pyrophosphorylate R5P using ATP (in PRPP biosynthesis)

Step 5. RPE dimers isomerise RU5P to XY5P
Inputs: RU5P
Outputs: XY5P
Location: cytosol
Catalyst: RPE:Fe2+ dimers, D-ribulose-phosphate 3-epimerase activity (EC 5.1.3.1)
Cytosolic ribulose-5-phosphate-3-epimerase (RPE), using Fe2+ as cofactor, catalyzes the reversible interconversion of D-ribulose 5-phosphate (RU5P) and D-xylulose 5-phosphate (XY5P) (Bose & Pilz 1985, Liang et al. 2011). The electrophoretic properties of RPE activity detected in extracts of mouse-human somatic cell hybrids suggest that the active form of the enzyme is a homodimer (Spencer & Hopkinson 1980). Ribulose-phosphate 3-epimerase-like protein 1 (RPEL1), based on sequence similarity, is suggested to function as RPE.
Where:
  XY5P = D-xylulose 5-phosphate(2-)
  RPE:Fe2+ dimers = any of RPE:Fe2+ dimer, RPEL1:Fe2+ dimer
  RPE:Fe2+ dimer = complex of 2 RPE:Fe2+
  RPE:Fe2+ = complex of RPE, Fe2+
  RPEL1:Fe2+ dimer = complex of 2 RPEL1:Fe2+
  RPEL1:Fe2+ = complex of RPEL1, Fe2+
PMID: 20923965, 2581946, 7396409
Next: step 7, step 9

Step 6. RBKS phosphorylates ribose to R5P
Inputs: D-ribose + ATP
Outputs: ADP + R5P + H+
Location: cytosol
Catalyst: RBKS, ribokinase activity (EC 2.7.1.15)
In order for D-ribose to be incorporated into ATP or other high energy phosphorylated derivatives, ribose must first be converted into ribose-5-phosphate (R5P), which can then be used either for sythesis of nucleotides, histidine, and tryptophan, or as a component of the pentose phosphate pathway. Cytosolic ribokinase (RBKS) catalyses this reaction in the presence of ATP (Park et al. 2007). Other pentoses and simple sugars were either not or poorly phosphorylated by RBKS. RBKS belongs to the PfkB family of carbohydrate kinases which includes adenosine kinase (AK) and fructokinase. RBKS shares high structural similarity to AK and its catalytic mechanism is very similar to AK (Park & Gupta 2008).
Where:
  D-ribose = D-ribofuranose
PMID: 18560757, 17585908
Next: step 7

Step 7. TKT dimer transfers two-carbon ketol group onto XY5P
Inputs: XY5P + R5P
Outputs: GA3P + SH7P
Location: cytosol
Catalyst: TKT dimer, transketolase activity (EC 2.2.1.1)
Cytosolic transketolase (TKT) catalyzes the reversible reaction of D-xylulose 5-phosphate and D-ribose 5-phosphate to form D-glyceraldehyde 3-phosphate and sedoheptulose 7-phosphate. The active transketolase enzyme is a homodimer with one molecule of thiamine pyrophosphate and magnesium bound to each monomer (Wang et al. 1997).
Where:
  GA3P = D-glyceraldehyde 3-phosphate(2-)
  SH7P = sedoheptulose 7-phosphate(2-)
  TKT dimer = complex of 2 Mg2+, 2 TPP, 2 TKT
  TPP = thiamine(1+) diphosphate(3-)
PMID: 9357955
Follows, from another pathway: XYLB phosphorylates D-xylulose (in Formation of xylulose-5-phosphate)
Next: step 8

Step 8. TALDO1 transforms sedoheptulose 7-phosphate and GA3P to Fru(6)P and E4P
Inputs: GA3P + SH7P
Outputs: E4P + Fru(6)P
Location: cytosol
Catalyst: TALDO1 dimer, transaldolase activity (EC 2.2.1.2)
Dimeric cytosolic transaldolase (TALDO1) catalyzes the reversible reaction of D-glyceraldehyde 3-phosphate and sedoheptulose 7-phosphate to form D-erythrose 4-phosphate and D-fructose 6-phosphate. Protein expressed from the cloned gene has been characterized biochemically and crystallographically (Banki et al. 1994; Thorell et al. 2000) and transaldolase deficiency in a patient has been correlated with a mutation in the TALDO1 gene (Verhoeven et al. 2001).
Where:
  E4P = D-erythrose 4-phosphate(2-)
  Fru(6)P = beta-D-fructofuranose 6-phosphate(2-)
  TALDO1 dimer = complex of 2 TALDO1
PMID: 10869557, 8300619, 11283793
Next: step 9

Step 9. TKT dimer transfers two-carbon ketol group onto E4P
Inputs: E4P + XY5P
Outputs: GA3P + Fru(6)P
Location: cytosol
Catalyst: TKT dimer, transketolase activity (EC 2.2.1.1)
Cytosolic transketolase (TKT) catalyzes the reaction of D-erythrose 4-phosphate and D-xylulose 5-phosphate to form D-glyceraldehyde 3-phosphate and D-fructose 6-phosphate. The active transketolase enzyme is a homodimer with one molecule of thiamine pyrophosphate and magnesium bound to each monomer (Wang et al. 1997).
PMID: 9357955
Follows, from another pathway: XYLB phosphorylates D-xylulose (in Formation of xylulose-5-phosphate)

Step 10. PGM2:Mg2+ isomerises dR1P to dR5P
Inputs: dR1P
Outputs: dR5P
Location: cytosol
Catalyst: PGM2:Mg2+, phosphopentomutase activity (EC 5.4.2.7)
The nucleoside breakdown product deoxyribose-1-phosphate (dR1P) can be used to produce energy during oxidative or mitochondrial stress to minimize or delay stress-induced damage. Two steps connect this nucleoside breakdown product to central carbon metabolism in mammals. In the first step, dR1P is isomerised to the corresponding 5-phosphopentose, dR5P, mediated by phosphoglucomutase-2 (PGM2). PGM2 is a cytosolic, M2+-dependent enzyme that acts ten times better as a phosphopentomutase (both on R1P and dR1P) than as a phosphoglucomutase (on glucose-1-phosphate) (Maliekal et al. 2007).
Where:
  dR1P = 2-deoxy-alpha-D-ribose 1-phosphate(2-)
  dR5P = 2-deoxy-D-ribofuranose 5-phosphate(2-)
  PGM2:Mg2+ = complex of Mg2+, PGM2
PMID: 17804405
Next: step 11

Step 11. DERA cleaves dR5P to GA3P and CH3CHO
Inputs: dR5P
Outputs: GA3P + CH3CHO
Location: cytosol
Catalyst: DERA, deoxyribose-phosphate aldolase activity (EC 4.1.2.4)
The nucleoside breakdown products ribose-1-phosphate (R1P) and deoxyribose-1-phosphate (dR1P) can be used to produce energy during oxidative or mitochondrial stress to minimize or delay stress-induced damage. Two steps connect these nucleoside breakdown products to central carbon metabolism in mammals. In the second step, deoxy-ribose5-phosphate (dR5P) is cleaved to glyceraldehyde-3-phosphate (GA3P, an intermediate in glycolysis) and acetaldehyde (CH3CHO) by deoxyribose-phosphate aldolase (DERA) (Salleron et al. 2014).
Where:
  CH3CHO = acetaldehyde
PMID: 25229427

Step 12. TKT dimer transfers two-carbon ketol group onto GA3P
Inputs: GA3P + Fru(6)P
Outputs: E4P + XY5P
Location: cytosol
Catalyst: TKT dimer, transketolase activity (EC 2.2.1.1)
Cytosolic transketolase (TKT) catalyzes the reaction of D-glyceraldehyde 3-phosphate and D-fructose 6-phosphate to form D-erythrose 4-phosphate and D-xylulose 5-phosphate. The active transketolase enzyme is a homodimer with one molecule of thiamine pyrophosphate and magnesium bound to each monomer (Wang et al. 1997).
PMID: 9357955
Follows, from another pathway: GPI dimer isomerizes G6P (in Glycolysis); TPI1 dimer isomerizes DHAP to GA3P (in Glycolysis)

Step 13. TALDO1 transforms Fru(6)P and E4P to sedoheptulose 7-phosphate and GA3P
Inputs: E4P + Fru(6)P
Outputs: GA3P + SH7P
Location: cytosol
Catalyst: TALDO1 dimer, transaldolase activity (EC 2.2.1.2)
Dimeric cytosolic transaldolase (TALDO1) catalyzes the reversible reaction of D-erythrose 4-phosphate and D-fructose 6-phosphate to form D-glyceraldehyde 3-phosphate and sedoheptulose 7-phosphate. Protein expressed from the cloned gene has been characterized biochemically and crystallographically (Banki et al. 1994; Thorell et al. 2000) and transaldolase deficiency in a patient has been correlated with a mutation in the TALDO1 gene (Verhoeven et al. 2001).
PMID: 10869557, 8300619, 11283793
Follows, from another pathway: GPI dimer isomerizes G6P (in Glycolysis)
Next: step 14

Step 14. TKT dimer transfers two-carbon ketol group onto GA3P
Inputs: GA3P + SH7P
Outputs: XY5P + R5P
Location: cytosol
Catalyst: TKT dimer, transketolase activity (EC 2.2.1.1)
Cytosolic transketolase (TKT) catalyzes the reversible reaction of D-glyceraldehyde 3-phosphate and sedoheptulose 7-phosphate to form D-xylulose 5-phosphate and D-ribose 5-phosphate. The active transketolase enzyme is a homodimer with one molecule of thiamine pyrophosphate and magnesium bound to each monomer (Wang et al. 1997).
PMID: 9357955
Follows, from another pathway: TPI1 dimer isomerizes DHAP to GA3P (in Glycolysis)

Step 15. RPE dimers isomerize XY5P to RU5P
Inputs: XY5P
Outputs: RU5P
Location: cytosol
Catalyst: RPE:Fe2+ dimers, D-ribulose-phosphate 3-epimerase activity (EC 5.1.3.1)
Cytosolic ribulose-5-phosphate-3-epimerase (RPE) catalyzes the reversible interconversion of D-xylulose 5-phosphate and D-ribulose 5-phosphate (Bose and 1985). The electrophoretic properties of RPE activity detected in extracts of mouse-human somatic cell hybrids suggest that the active form of the enzyme is a homodimer (Spencer and Hopkinson 1980).
PMID: 2581946, 7396409
Follows, from another pathway: XYLB phosphorylates D-xylulose (in Formation of xylulose-5-phosphate)

Step 16. PGM2:Mg2+ isomerises R1P to R5P
Inputs: R1P
Outputs: R5P
Location: cytosol
Catalyst: PGM2:Mg2+, phosphopentomutase activity (EC 5.4.2.7)
The nucleoside breakdown product ribose-1-phosphate (R1P) can be used to produce energy during oxidative or mitochondrial stress to minimize or delay stress-induced damage. Two steps connect this nucleoside breakdown product to central carbon metabolism in mammals. In the first step, R1P is isomerised to the corresponding 5-phosphopentose, R5P, mediated by phosphoglucomutase-2 (PGM2). PGM2 is a cytosolic, M2+-dependent enzyme that acts ten times better as a phosphopentomutase (both on R1P and dR1P) than as a phosphoglucomutase (on glucose-1-phosphate) (Maliekal et al. 2007).
Where:
  R1P = alpha-D-ribose 1-phosphate(2-)
PMID: 17804405

Step 17. ribose 5-phosphate <=> D-ribulose 5-phosphate
Inputs: R5P
Outputs: RU5P
Location: cytosol
Catalyst: RPIA, ribose-5-phosphate isomerase activity (EC 5.3.1.6)
The reversible interconversion of ribose 5-phosphate and ribulose 5-phosphate is catalyzed by cytosolic ribose 5-phosphate isomerase (Huck et al. 2004).
PMID: 14988808

Step 18. SHPK phosphorylates Sedo to Sedo7P
Inputs: Sedo + ATP
Outputs: ADP + SH7P + H+
Location: cytosol
Catalyst: SHPK, sedoheptulokinase activity (EC 2.7.1.14)
Cytosolic sedoheptulokinase (SHPK aka CARKL) catalyses an orphan reaction in the pentose phosphate pathway and is a novel regulator of glycolytic energy flux which is critical for macrophage activation (Haschemi et al. 2012). The most common mutation in the nephropathic cystinosis (CTNS) gene is a homozygous 57-kb deletion that also includes the adjacent gene SHPK. In nephropathic cystinosis patients, defects in SHPK can cause urinary accumulation of sedoheptulose and erythritol (Wamelink et al. 2008, Kardon et al. 2008).
Where:
  Sedo = sedoheptulose
PMID: 22682222, 18775706, 18186520

Participating genes (sub-pathways included) (15): DERA, G6PD, PGD, PGLS, PGM2, PRPS1, PRPS1L1, PRPS2, RBKS, RPE, RPEL1, RPIA, SHPK, TALDO1, TKT